Organism: Homo sapiens
Source: CollecTRI
Content: signed transcription factor to target gene interactions collected from curated and text-mined resources

Activated targets (1):
- OTX2 (orthodenticle homeobox 2): SIGNOR; PMID 9556594

Targets with no sign in the literature, counted as activated by default (12):
- HBG1 (hemoglobin subunit gamma 1): ExTRI; PMID 10595394
- HOXB3 (homeobox B3): ExTRI; PMID 1582411
- IFNB1 (interferon beta 1): ExTRI; PMID 16954376
- KAT2B (lysine acetyltransferase 2B): ExTRI; PMID 21526452
- KRT14 (keratin 14): ExTRI; PMID 24759103
- KRT8 (keratin 8): ExTRI; PMID 17055026
- LTBP1 (latent transforming growth factor beta binding protein 1): ExTRI; PMID 18508077
- MMP9 (matrix metallopeptidase 9): ExTRI; PMID 23449973
- MRGPRF (MAS related GPR family member F): ExTRI; PMID 12610155
- PLAT (plasminogen activator, tissue type): ExTRI; PMID 11689350
- PLG (plasminogen): ExTRI; PMID 11689350
- REG1B (regenerating family member 1 beta): ExTRI; PMID 17898082

Transcription factor: HOXB2 (homeobox B2)
